3-methoxy 5 hydroxytoluene (cpd25714) in ModelSEED biochemistry

formula C8H10O2, charge 0, mass 138.0; SMILES COc1cc(C)cc(O)c1; InChIKey NOTCZLKDULMKBR-UHFFFAOYSA-N

Synonyms: 3-methoxy-5-hydroxytoluene; 3-methoxy-5-methylphenol; 5-methoxy-m-cresol; orcinol monomethyl ether

MetaCyc CPD-9501

Formed in:
- S-Adenosyl-L-methionine + Orcinol <=> S-Adenosyl-homocysteine + H+ + 3-methoxy 5 hydroxytoluene (rxn25308)
Consumed in:
- S-Adenosyl-L-methionine + 3-methoxy 5 hydroxytoluene <=> S-Adenosyl-homocysteine + H+ + 1,3-dimethoxy-5-methylbenzene (rxn25309)